One subsystem of Smallbone2013 - Yeast metabolic model with modular rate law (BioModels BIOMD0000000472), a genome-scale metabolic model of Saccharomyces cerevisiae S288C: 4 reactions.
The model assigns no subsystems; reactions are grouped by the KEGG pathway of their KEGG reaction, so a group may be only a fragment of its pathway.

- 1,3-bisphospho-D-glycerate + ADP ⇌ 3-phosphoglycerate + ATP in the cell. phosphoglycerate kinase, no gene assigned.
- 3-phosphoglycerate ⇌ 2-phospho-D-glyceric acid in the cell. phosphoglycerate mutase, no gene assigned.
- 2-phospho-D-glyceric acid ⇌ phosphoenolpyruvate in the cell. enolase, no gene assigned.
- ADP + phosphoenolpyruvate ⇌ ATP + pyruvate in the cell. pyruvate kinase, no gene assigned.

Subsystem: Glycolysis / Gluconeogenesis